The Tumor-associated Calcium Signal Transducer 2 (TACSTD2) Family (TC 8.A.237)
============================================================

Transporter Classification Database family. Class 8: Accessory Factors Involved in Transport; subclass 8.A: Auxiliary transport proteins.

The Tumor-associated Calcium Signal Transducer 2 (TACSTD2) Family This protein may function as a growth factor receptor of 237 aas and 1 C-terminal TMS. The relationship between Trop-2 (TACSTD2), chemotherapeutic drugs, and chemoresistance has been studied (Koltai and Fliegel 2023). Trop-2 is highly conserved mammalian glycoprotein that is normally expressed in tissues such as the lungs, intestines, and kidney during embryonic development. It is overexpressed in many epithelial cancers but is absent in non-epithelial tumors. Trop-2 participates in the promotion of cell proliferation, migration, invasion, metastasis, and probably stemness. It also has some tumor suppressor effects. The pro-tumoral actions have been thoroughly investigated and reported. However, Trop-2's activity in chemoresistance is less well known. Koltai and Fliegel 2023 reviewed its function, and concluded that there is a role for Trop-2 in some specific chemoresistance events. The development of antibody conjugate drugs (ACD) centered on anti-Trop-2 monoclonal antibodies opened the gates for the treatment of some tumors resistant to classic chemotherapies. Advanced urothelial tumors and breast cancer were among the first malignancies for which these ACDs have been employed (Koltai and Fliegel 2023).